3-chloro-3'-((2-cyclopentyl-3-oxo-2,3-dihydrobenzo(d)isothiazol-6-yloxy)methyl)biphenyl-4-carboxylic acid
Rattus norvegicus, Comparative Toxicogenomics Database, MeSH C562247

3-chloro-3'-((2-cyclopentyl-3-oxo-2,3-dihydrobenzo(d)isothiazol-6-yloxy)methyl)biphenyl-4-carboxylic acid results in increased activity of protein:
- Grm2 (PMID 21155570)
